Ndc80 complex
Organism: Caenorhabditis elegans
Complex Portal accession: CPX-806

Crucial for the stable kinetochore-microtubule attachments that are needed to sustain the centromere tensions involved in achieving proper chromosome alignment in eukaryotic cells. Plays a role in chromosome alignment and microtubule-dependent control of Mad-1/Mad-2 (CPX-402) and dynein complexes at kinetochores, and also chromosome segregation in mitosis and meiosis and spindle checkpoint activity. The complex is recruited to microtubules by kinetochore protein knl-1, which in turn is recruited by knl-3, a component of the MIND complex (CPX-807). Incorrect microtubule binding is controlled by phosphorylation of the ndc-80 subunit by ipl-1/Aurora kinase B. Phosphorylation of ndc-80 reduces the microtubule binding affinity of the complex. Erroneous microtubule-kinetochore attachments are also controlled by the Rzz complex (CPX-810), which interacts with the Ndc80 complex to inhibit irregular microtubule binding. This inhibition is relieved by recruitment of dynein to kinetochores by the coiled-coil protein Spindly/spdl-1. Synergistically enhances the affinity of the Ska-1 complex (CPX-811) for microtubules, which may furthermore allow the Ndc80 complex to track depolymerizing microtubules.

Properties: The Ndc80 complex is rod-like with a globular head at each end. Ndc-80 and him-10 form one head, and this structure is required for binding the complex to microtubules. Stokes radius is ~85 Angstroms.

Gene Ontology: beta-tubulin binding (GO:0048487); Ndc80 complex (GO:0031262); attachment of spindle microtubules to kinetochore (GO:0008608); microtubule (GO:0005874); microtubule binding (GO:0008017)

Components:
kbp-3 (Kinetochore-binding protein 3, UniProt O45406)
ndc-80 (Kinetochore protein ndc-80, UniProt Q17635)
him-10 (Kinetochore protein Nuf2 homolog, UniProt Q21952)
kbp-4 (UniProt Q9N2X3)

Evidence: physical interaction evidence used in manual assertion (ECO:0000353); intact:EBI-1175852
References: PMID 23085020, PMID 24231804, PMID 17129783, PMID 26941333